Organism: Bacillus cereus (strain ATCC 14579 / DSM 31 / CCUG 7414 / JCM 2152 / NBRC 15305 / NCIMB 9373 / NCTC 2599 / NRRL B-3711)

Member: Formate--tetrahydrofolate ligase, gene fhs (BC_2101), UniProt Q81E87, EC 6.3.4.3
  (6S)-5,6,7,8-tetrahydrofolate + formate + ATP = (6R)-10-formyltetrahydrofolate + ADP + phosphate [RHEA:20221]
  Evidence for the pathway: by sequence model
Member: Bifunctional protein FolD, gene folD (BC_4180), UniProt Q818R5, EC 1.5.1.5, 3.5.4.9
  (6R)-5,10-methylene-5,6,7,8-tetrahydrofolate + NADP(+) = (6R)-5,10-methenyltetrahydrofolate + NADPH [RHEA:22812]
  (6R)-5,10-methenyltetrahydrofolate + H2O = (6R)-10-formyltetrahydrofolate + H(+) [RHEA:23700]
  Function: Catalyzes the oxidation of 5,10-methylenetetrahydrofolate to 5,10-methenyltetrahydrofolate and then the hydrolysis of 5,10-methenyltetrahydrofolate to 10-formyltetrahydrofolate.
  Evidence for the pathway: by sequence model
Member: Serine hydroxymethyltransferase, gene glyA (BC_5316), UniProt Q814V2, EC 2.1.2.1
  (6R)-5,10-methylene-5,6,7,8-tetrahydrofolate + glycine + H2O = (6S)-5,6,7,8-tetrahydrofolate + L-serine [RHEA:15481]
  Cofactors: pyridoxal 5'-phosphate
  Location: Cytoplasm
  Evidence for the pathway: by sequence model

Pathway: tetrahydrofolate interconversion (one-carbon metabolism) in Bacillus cereus (strain ATCC 14579 / DSM 31 / CCUG 7414 / JCM 2152 / NBRC 15305 / NCIMB 9373 / NCTC 2599 / NRRL B-3711).
